H2AC4: pathway-derived functional interactions
Reactome functional interaction network. Organism: Homo sapiens.

- H2AC4 is acted on by [expression control] CTCF, ETS1, FOXA1, FOXA2, GATA1, HDAC2, HNF4A, JUN, NR3C1, SIN3A, SIRT6, SMARCA4, SMARCB1, SRF, STAT3, TAF7.